LRRC40: innate immunity interactions
Curated in InnateDB. Organism: Homo sapiens.

- EZH2 interacts with LRRC40 (physical association). anti bait coimmunoprecipitation, epithelial cell, prostate gland, PMID 24457600; affinity chromatography technology, PMID 24457600